Organism: Escherichia coli K-12 MG1655
Source: RegulonDB 14.5
Location: 1109335-1113406, forward strand
Promoter sequences: the transcription start is the capital letter

Genes in order:
1. opgG (b1048): osmoregulated periplasmic glucans biosynthesis protein G
2. opgH (b1049): osmoregulated periplasmic glucans biosynthesis protein H

Transcription units:
- opgG, opgH, from promoter opgGp2 (sigma70), start -78 from opgG, sequence tgcttaatccatgagccagcgtgctgaacgataccgggattctgttgtcggaatggctggTtatccattaaaatagatcgg; ends at a mapped terminator. Strong evidence, PMID 16336047, 1834913, 7934824.
- opgG, opgH, from promoter opgGp (sigma24), start -78 from opgG, sequence tgcttaatccatgagccagcgtgctgaacgataccgggattctgttgtcggaatggctggTtatccattaaaatagatcgg; ends at a mapped terminator. Strong evidence, PMID 16336047, 1834913, 7934824.
- opgG, opgH, from promoter opgGp1 (sigma70), start -57 from opgG, sequence tgctgaacgataccgggattctgttgtcggaatggctggttatccattaaaatagatcggAtcgatataagcacacaaagg; ends at a mapped terminator. Strong evidence, PMID 1834913, 7934824.

Operon: mdoGH
